Organisms with evidence: Salvia officinalis
Source: MetaCyc

Reactions in order:
1. geranyl diphosphate => (+)-bornyl-diphosphate (EC 5.5.1.8)
   enzyme: (+)-bornyl diphosphate synthase [Salvia officinalis], encoded by SBS (O81192); cofactors: Mg2+; inhibited by p-hydroxymercuribenzoate, diisopropyl fluorophosphate

Genes (1): SBS

The pathway described above is: bornyl diphosphate biosynthesis

Identifier: PWY-5813
Synonyms: BPP biosynthesis
Pathway class: Monoterpenoid Biosynthesis
Linked pathways: geranyl diphosphate -> geranyl diphosphate biosynthesis
Expected taxonomic range: Lamiales
